Pathway figure: Canonical and non-canonical renin–angiotensin system (RAS) pathways in humans
Paper: Angiotensin-Converting Enzyme Inhibitors and Metabolic Aging: A Drosophila Perspective. Denise Vecchie’, et al. Biomolecules. 2025 Oct;15(10). PMC12564483, F1
Candidate Homo sapiens genes, from OCR of the figure and alias matching: ACE, ACE2, ATR

Caption: Canonical and non-canonical renin–angiotensin system (RAS) pathways in humans. Renin cleaves angiotensinogen to angiotensin I, which is converted by ACE to angiotensin II in the canonical pathway. Ang II binding to AT1R mediates vasoconstriction, aldosterone release, inflammation, and cell growth. ACE inhibitors block the conversion of angiotensin I to angiotensin II and prevent the degradation of bradykinin. Angiotensin receptor blockers prevent Ang II from binding AT1R. In the non-canonical axis, ACE2 converts angiotensin II to Ang (1-7), which signals via Mas to drive vasodilation, anti-inflammatory, and anti-proliferative activities. The dynamic balance between these axes is critical not only for blood pressure control but also for influencing aging trajectories, metabolic health, and tissue resilience
